Organism: Bos taurus
Type: enzyme
General function: Involved in amiloride-sensitive sodium channel activity

## Associated metabolites
Sodium

Protein: SCNN1B protein (gene SCNN1B, UniProt A5D7U4, BMDBP02261)